SPTAN1 (spectrin, alpha, non-erythrocytic 1 (alpha-fodrin))
Signalling relations curated in SPIKE. Organism: Homo sapiens.

Member of: focal adhesion (complex)
Upstream: CASP3 activates (+) SPTAN1. Generated from PID catalysis pid_i_200493_activator_1 and reaction (pid_i_200493) [Cryns 1996, PMID 8940132] [J?nicke 1998, PMID 9624143]
Upstream: CASP3 inhibits (-) SPTAN1 by proteolytic processing [J?nicke 1998, PMID 9624143] [Martin 1996, PMID 8910516]
Downstream: SPTAN1 activates (+) cytosk. stability [J?nicke 1998, PMID 9624143] [Martin 1996, PMID 8910516]
Interacts with: EPB41L2 (IP) [PMID 16713569]; IKBKE (Y2H) [PMID 14743216, 17145710]; MAP3K3 (Y2H) [PMID 14743216, 17145710]; PTOV1 (IP) [PMID 16169070]; RIPK3 (Y2H) [PMID 14743216, 17145710]; APP (Y2H) [PMID 17145710]; TJP1 (Y2H) [PMID 16944923, 17145710]; STAT1 (Y2H) [PMID 20936779]; TES (IP) [PMID 15656790]; SPTBN1 (Y2H) [PMID 17145710]; SPTB (Y2H) [PMID 17145710]; DISC1 (Y2H) [PMID 14623284, 17145710]; TSSC4 (IP) [PMID 16169070]; SOS1 (Y2H) [PMID 20936779]; FANCC [PMID 10551855, 20658648]; GRB2 (Y2H) [PMID 17145710]; DDX24 (IP) [PMID 16169070]; FANCA [PMID 10551855, 20658648]; CEP63 (Y2H) [PMID 17145710]; HSP90AB1 (Y2H) [PMID 16263121, 17145710]; EXOC1 (Y2H) [PMID 17145710]; FANCG [PMID 11401546]; EVL (IP) [PMID 15656790]; PIN4 (IP) [PMID 16169070]; PLEKHA5 (Y2H) [PMID 20936779]
Interacts with: TAB2 (Y2H) [PMID 14743216, 17145710]; YWHAZ [PMID 15161933]